Enzyme: GDP-Man:Man1GlcNAc2-PP-dolichol alpha-1,3-mannosyltransferase
EC 2.4.1.132
Class: Transferases > Glycosyltransferases > Hexosyltransferases
Systematic name: GDP-alpha-D-mannose:beta-D-Man-(1->4)-beta-D-GlcNAc-(1->4)-alpha-D-GlcNAc-diphosphodolichol 3-alpha-D-mannosyltransferase (configuration-retaining)
Also called: Alg2 mannosyltransferase (ambiguous); ALG2 (gene name, ambiguous); glycolipid 3-alpha-mannosyltransferase; GDP-mannose:glycolipid 3-alpha-D-mannosyltransferase; GDP-Man:Man1GlcNAc2-PP-Dol alpha-1,3-mannosyltransferase; GDP-D-mannose:D-Man-beta-(1->4)-D-GlcNAc-beta-(1->4)-D-GlcNAc-diphosphodolichol 3-alpha-mannosyltransferase

[Reaction]
  GDP-alpha-D-mannose + beta-D-Man-(1->4)-beta-D-GlcNAc-(1->4)-alpha-D-GlcNAc-diphosphodolichol = GDP + alpha-D-Man-(1->3)-beta-D-Man-(1->4)-beta-D-GlcNAc-(1->4)-alpha-D-GlcNAc-diphosphodolichol

[Reactions in KEGG]
  GDP-D-mannose + G00003 <=> GDP + G00004 (R05973)
  GDP-mannose + beta-D-Mannosyldiacetylchitobiosyldiphosphodolichol <=> GDP + alpha-D-Mannosyl-beta-D-mannosyl-diacetylchitobiosyldiphosphodolichol (R05002)

[Substrates]
  GDP-alpha-D-mannose; beta-D-Man-(1->4)-beta-D-GlcNAc-(1->4)-alpha-D-GlcNAc-diphosphodolichol

[Products]
  GDP; alpha-D-Man-(1->3)-beta-D-Man-(1->4)-beta-D-GlcNAc-(1->4)-alpha-D-GlcNAc-diphosphodolichol

[Pathways]
  N-Glycan biosynthesis (map00510)
  Various types of N-glycan biosynthesis (map00513)
  Metabolic pathways (map01100)

[Comment]
  The biosynthesis of asparagine-linked glycoproteins utilizes a dolichyl diphosphate-linked glycosyl donor, which is assembled by the series of membrane-bound glycosyltransferases that comprise the dolichol pathway. Alg2 mannosyltransferase from Saccharomyces cerevisiae carries out an alpha1,3-mannosylation of D-Man-beta-(1->4)-D-GlcNAc-beta-(1->4)-D-GlcNAc-diphosphodolichol, followed by an alpha1,6-mannosylation (cf. EC 2.4.1.257), to form the first branched pentasaccharide intermediate of the dolichol pathway [1,2].

[Orthologs]
  alpha-1,3/alpha-1,6-mannosyltransferase (ALG2, K03843): human ALG2; budding yeast ALG2; Arabidopsis AT1G78800

[History]
  EC 2.4.1.132 created 1984, modified 2011, modified 2012

[References]
  Kampf M et al. Biochemical characterization and membrane topology of Alg2 from Saccharomyces cerevisiae as a bifunctional alpha1,3- and 1,6-mannosyltransferase involved in lipid-linked oligosaccharide biosynthesis. J Biol Chem 284:11900-12 (2009) PMID:19282279
  O'Reilly MK et al. In vitro evidence for the dual function of Alg2 and Alg11: essential mannosyltransferases in N-linked glycoprotein biosynthesis. Biochemistry 45:9593-603 (2006) PMID:16878994
